Vaccinia
KEGG disease H02352
Category: Viral infectious disease

Vaccinia is an infectious disease caused by vaccinia virus, an orthopoxvirus in the Poxviridae family of dsDNA viruses. Vaccinia virus has been used as a smallpox vaccine. Several serious complications such as encephalitis, progressive vaccinia, eczema vaccinatum, and generalized vaccinia and disseminated vaccinia have been reported.

Pathogens
  Vaccinia virus

Drugs
  Vaccinia immune globulin

Classification
  Human diseases in ICD-11 classification > 01 Certain infectious or parasitic diseases > Viral infections characterised by skin or mucous membrane lesions > Infections due to poxvirus > 1E73  Vaccinia
  Genome-based classification of infectious diseases > Viral infections > Infections caused by dsDNA viruses

Comment
  After smallpox was declared eradicated, the vaccination was discontinued, favoring a new contingent of susceptible individuals to orthopoxviruses.

Cross-references
  ICD-11: 1E73
  MeSH: D014615

References
  Bray M. Pathogenesis and potential antiviral therapy of complications of smallpox vaccination. Antiviral Res 58:101-14 (2003) doi:10.1016/s0166-3542(03)00008-1
  Aragon TJ et al. Risks of serious complications and death from smallpox vaccination: a systematic review of the United States experience, 1963-1968. BMC Public Health 3:26 (2003) doi:10.1186/1471-2458-3-26
  Essbauer S et al. Zoonotic poxviruses. Vet Microbiol 140:229-36 (2010) doi:10.1016/j.vetmic.2009.08.026
  Oliveira JS et al. Vaccinia Virus Natural Infections in Brazil: The Good, the Bad, and the Ugly. Viruses 9:340 (2017) doi:10.3390/v9110340
  Walsh SR and Dolin R. Vaccinia viruses: vaccines against smallpox and vectors against infectious diseases and tumors. Expert Rev Vaccines 10:1221-40 (2011) doi:10.1586/erv.11.79
